MNXR107329: ATP:xylitol 5-phosphotransferase

Reaction: H(+) (MNXM1) + ADP (MNXM40333) + xylitol 5-phosphate (MNXM4134) = ATP (MNXM3) + xylitol (MNXM737068)
Mass and charge balanced.
EC numbers: 2.7.1.122 (xylitol kinase)

The same reaction in each source database:
- KEGG R02136 (ATP:xylitol 5-phosphotransferase): ATP + Xylitol <=> ADP + Xylitol 5-phosphate
- MetaCyc XYLITOL-KINASE-RXN: xylitol + ATP => H+ + xylitol 5-phosphate + ADP
- Rhea 20209: xylitol + ATP = xylitol 5-phosphate + ADP + H(+)
- ModelSEED rxn01540 (ATP:xylitol 5-phosphotransferase; R02136; Xylitol phosphotransferase; xylitol kinase): ATP + Xylitol = ADP + H+ + Xylitol 5-phosphate
